# TTR
Organism: Homo sapiens
Protein name: Transthyretin

Ligands in cell-cell communication lists:
- DDR1 (Epithelial discoidin domain-containing receptor 1): listed by CellPhoneDB (via LIANA)